PUF60: pathway-derived functional interactions
Reactome functional interaction network. Organism: Homo sapiens.

PUF60 acts on [catalysis, same complex, shared input] ACIN1, AQR, BCAS2, BUD13, BUD31, C9ORF78, CACTIN, CASC3, CCDC12, CDC5L, CRNKL1, CTNNBL1, CWC15, CWC22, CWC25, CWC27, CWF19L2, DDX41, DHX16, DHX35, DHX38, DHX8, EIF4A3, FAM32A, FAM50A, GCFC2, GPATCH1, GPKOW, HSPA8, ISY1, LENG1, MAGOH, MAGOHB, MFAP1, NKAP, NSRP1, PLRG1, PNN, PPIE, PPIG, PPIL1, PPIL2, PPIL3, PPIL4, PPWD1, PRCC, PRKRIP1, PRPF18, PRPF19, PRPF38A, RBM22, RBM8A, RBMX2, RNF113A, RNPS1, SAP18, SDE2, SLU7, SNIP1, SNW1, STEEP1, SYF2, TFIP11, UBL5, UPF3B, WBP4, WDR70, XAB2, YJU2, ZMAT2, ZNF830.
PUF60 acts on and is acted on by [catalysis, same complex, shared input] DHX15, PQBP1, WBP11.
PUF60 is acted on by [catalysis, same complex, shared input] DDX5, DHX9, FUS, GTF2F1, GTF2F2, HNRNPA1, HNRNPA2B1, HNRNPA3, HNRNPC, HNRNPD, HNRNPF, HNRNPH1, HNRNPH2, HNRNPK, HNRNPL, HNRNPM, HNRNPR, HNRNPU, HTATSF1, NCBP1, NCBP2, PCBP1, PCBP2, POLR2A, POLR2B, POLR2C, POLR2D, POLR2E, POLR2F, POLR2G, POLR2H, POLR2I, POLR2J, POLR2K, POLR2L, PRPF40A, PTBP1, RBM10, RBM25, RBM39, RBMX, SNRNP70, SNRPA, SNRPB, SNRPC, SNRPD1, SNRPD2, SNRPD3, SNRPE, SNRPF, SNRPG, SRRM2, SRRT, SRSF1, SRSF10, SRSF11, SRSF12, SRSF2, SRSF3, SRSF4, SRSF5, SRSF6, SRSF7, SRSF8, SRSF9, SUGP1, TRA2B, U2AF1, U2AF1L4, U2AF2, YBX1.
PUF60 is acted on by [catalysis, shared input] LUC7L3, RBM7, SF1.
PUF60 is functionally linked, without direction, to [same complex, shared input] ALYREF, CCAR1, CDC40, DDX23, DDX39B, DNAJC8, EFTUD2, IK, LSM2, LSM3, LSM4, LSM5, LSM6, LSM7, LSM8, MTREX, PPIH, PPP1R8, PRP4K, PRPF3, PRPF31, PRPF4, PRPF6, PRPF8, RBM42, RBM5, SART1, SMU1, SNRNP200, SNRNP27, SNRNP40, SNU13, SRRM1, TCERG1, TXNL4A, USP39.
PUF60 is functionally linked, without direction, to [same complex] CD2BP2, CHERP, CLP1, CPSF1, CPSF2, CPSF3, CPSF4, CPSF6, CPSF7, CSTF1, CSTF2, CSTF2T, CSTF3, DDX42, DDX46, ELAVL1, ELAVL2, FIP1L1, HNRNPA0, HNRNPUL1, NUDT21, PABPN1, PAPOLA, PCF11, PHF5A, RBM17, SF3A1, SF3A2, SF3A3, SF3B1, SF3B2, SF3B3, SF3B4, SF3B5, SF3B6, SMNDC1, SNRPA1, SNRPB2, SNRPN, SYMPK, U2SURP, WDR33.